Wdr1 (MGI:MGI:1337100)
GO-CAM causal activity model. Organism: Mus musculus.

Annotated activities:
- Wdr1 has actin binding [PMID 10036186]
- Wdr1 has actin filament binding [PMID 20631256]
- Wdr1 acts causally upstream of or within actin cytoskeleton organization (occurs in cardiac muscle cell) [PMID 24840128]
- Wdr1 acts causally upstream of or within regulation of ventricular cardiac muscle cell membrane repolarization [PMID 24840128]
- Wdr1 acts causally upstream of or within positive regulation of actin filament depolymerization [PMID 24840128]
- Wdr1 acts causally upstream of or within sarcomere organization (occurs in cardiac muscle cell) [PMID 24840128]
- Wdr1 acts causally upstream of or within regulation of oligodendrocyte differentiation [PMID 20631256]
- Wdr1 acts causally upstream of or within sensory perception of sound [PMID 10036186]
Other statements:
- Wdr1 (located in actin cytoskeleton (part of oligodendrocyte)) [PMID 20631256]
- Wdr1 (located in actin cytoskeleton) [PMID 10036186]